COLEC12 (collectin sub-family member 12)
Signalling relations curated in SPIKE. Organism: Homo sapiens.

- Interacts with: EXOC1 (Y2H) [PMID 17145710]